Signaling with Wnt (Canonical) ( C. elegans endoderm induction Wnt signaling pathway Diagram )
Source: INOH, through Pathway Commons. Organism: Homo sapiens.
Pathway Commons derived these pairs by rule from the database's reactions. Any PMIDs belong to those reactions, and may not test the pair. Where INOH names a whole class, such as kinases, every member is listed, tested or not.

Network:
- Found in complexes with one another: FZD1, LRP5, WNT1 [PMID 14734786].
- Found in complexes with one another: FZD10, LRP5, WNT10A [PMID 14734786].
- Found in complexes with one another: FZD2, LRP5, WNT10B [PMID 14734786].
- Found in complexes with one another: FZD3, LRP5, WNT11 [PMID 14734786].
- Found in complexes with one another: FZD4, LRP5, WNT16 [PMID 14734786, 19837033].
- Found in complexes with one another: FZD5, LRP5, WNT2 [PMID 14734786].
- Found in complexes with one another: FZD6, LRP5, WNT2B [PMID 14734786].
- Found in complexes with one another: FZD7, LRP5, WNT3 [PMID 14734786].
- Found in complexes with one another: FZD8, LRP5, WNT3A [PMID 14734786].
- Found in complexes with one another: FZD9, LRP5, WNT4 [PMID 14734786].
- Found in complexes with one another: FZD1, LRP5, WNT5A [PMID 14734786].
- Found in complexes with one another: FZD1, LRP5, WNT5B [PMID 14734786].
- Found in complexes with one another: FZD1, LRP5, WNT6 [PMID 14734786].
- Found in complexes with one another: FZD1, LRP5, WNT7A [PMID 14734786].
- Found in complexes with one another: FZD1, LRP5, WNT7B [PMID 14734786].
- Found in complexes with one another: FZD1, LRP5, WNT8A [PMID 14734786].
- Found in complexes with one another: FZD1, LRP5, WNT8B [PMID 14734786].
- Found in complexes with one another: FZD1, LRP5, WNT9A [PMID 14734786].
- Found in complexes with one another: FZD1, LRP5, WNT9B [PMID 14734786].
- Found in complexes with one another: FZD1, LRP6, WNT1.
- Found in complexes with one another: FZD10, LRP6, WNT10A.
- Found in complexes with one another: FZD2, LRP6, WNT10B.
- Found in complexes with one another: FZD3, LRP6, WNT11.
- Found in complexes with one another: FZD4, LRP6, WNT16.
- Found in complexes with one another: FZD5, LRP6, WNT2 [PMID 22473993].
- Found in complexes with one another: FZD6, LRP6, WNT2B.
- Found in complexes with one another: FZD7, LRP6, WNT3.
- Found in complexes with one another: FZD8, LRP6, WNT3A.
- Found in complexes with one another: FZD9, LRP6, WNT4.
- Found in complexes with one another: FZD10, LRP6, WNT5A [PMID 14734786].
- Found in complexes with one another: FZD10, LRP6, WNT5B [PMID 14734786].
- Found in complexes with one another: FZD10, LRP6, WNT6 [PMID 14734786].
- Found in complexes with one another: FZD10, LRP6, WNT7A [PMID 14734786].
- Found in complexes with one another: FZD10, LRP6, WNT7B [PMID 14734786].
- Found in complexes with one another: FZD10, LRP6, WNT8A [PMID 14734786].
- Found in complexes with one another: FZD10, LRP6, WNT8B [PMID 14734786].
- Found in complexes with one another: FZD10, LRP6, WNT9A [PMID 14734786].
- Found in complexes with one another: FZD10, LRP6, WNT9B [PMID 14734786].
- Found in complexes with one another: FZD1, WNT10A [PMID 14734786].
- Found in complexes with one another: FZD1, WNT10B [PMID 14734786].
- Found in complexes with one another: FZD1, WNT11 [PMID 14734786].
- Found in complexes with one another: FZD1, WNT16 [PMID 14734786].
- Found in complexes with one another: FZD1, WNT2 [PMID 14734786].
- Found in complexes with one another: FZD1, WNT2B [PMID 14734786].
- Found in complexes with one another: FZD1, WNT3 [PMID 14734786].
- Found in complexes with one another: FZD1, WNT3A [PMID 14734786].
- Found in complexes with one another: FZD1, WNT4 [PMID 14734786].
- Found in complexes with one another: FZD10, WNT1 [PMID 14734786].
- Found in complexes with one another: FZD10, WNT10B [PMID 14734786].
- Found in complexes with one another: FZD10, WNT11 [PMID 14734786].
- Found in complexes with one another: FZD10, WNT16 [PMID 14734786].
- Found in complexes with one another: FZD10, WNT2 [PMID 14734786].
- Found in complexes with one another: FZD10, WNT2B [PMID 14734786].
- Found in complexes with one another: FZD10, WNT3 [PMID 14734786].
- Found in complexes with one another: FZD10, WNT3A [PMID 14734786].
- Found in complexes with one another: FZD10, WNT4 [PMID 14734786].
- Found in complexes with one another: FZD2, WNT1 [PMID 14734786].
- Found in complexes with one another: FZD2, WNT10A [PMID 14734786].
- Found in complexes with one another: FZD2, WNT11 [PMID 14734786].
- Found in complexes with one another: FZD2, WNT16 [PMID 14734786].
- Found in complexes with one another: FZD2, WNT2 [PMID 14734786].
- Found in complexes with one another: FZD2, WNT2B [PMID 14734786].
- Found in complexes with one another: FZD2, WNT3 [PMID 14734786].
- Found in complexes with one another: FZD2, WNT3A [PMID 14734786].
- Found in complexes with one another: FZD2, WNT4 [PMID 14734786].
- Found in complexes with one another: FZD2, WNT5A [PMID 14734786].
- Found in complexes with one another: FZD2, WNT5B [PMID 14734786].
- Found in complexes with one another: FZD2, WNT6 [PMID 14734786].
- Found in complexes with one another: FZD2, WNT7A [PMID 14734786].
- Found in complexes with one another: FZD2, WNT7B [PMID 14734786].
- Found in complexes with one another: FZD2, WNT8A [PMID 14734786].
- Found in complexes with one another: FZD2, WNT8B [PMID 14734786].
- Found in complexes with one another: FZD2, WNT9A [PMID 14734786].
- Found in complexes with one another: FZD2, WNT9B [PMID 14734786].
- Found in complexes with one another: FZD3, WNT1 [PMID 14734786].
- Found in complexes with one another: FZD3, WNT10A [PMID 14734786].
- Found in complexes with one another: FZD3, WNT10B [PMID 14734786].
- Found in complexes with one another: FZD3, WNT16 [PMID 14734786].
- Found in complexes with one another: FZD3, WNT2 [PMID 14734786].
- Found in complexes with one another: FZD3, WNT2B [PMID 14734786].
- Found in complexes with one another: FZD3, WNT3 [PMID 14734786].
- Found in complexes with one another: FZD3, WNT3A [PMID 14734786].
- Found in complexes with one another: FZD3, WNT4 [PMID 14734786].
- Found in complexes with one another: FZD3, WNT5A [PMID 14734786].
- Found in complexes with one another: FZD3, WNT5B [PMID 14734786].
- Found in complexes with one another: FZD3, WNT6 [PMID 14734786].
- Found in complexes with one another: FZD3, WNT7A [PMID 14734786].
- Found in complexes with one another: FZD3, WNT7B [PMID 14734786].
- Found in complexes with one another: FZD3, WNT8A [PMID 14734786].
- Found in complexes with one another: FZD3, WNT8B [PMID 14734786].
- Found in complexes with one another: FZD3, WNT9A [PMID 14734786].
- Found in complexes with one another: FZD3, WNT9B [PMID 14734786].
- Found in complexes with one another: FZD4, WNT1 [PMID 14734786].
- Found in complexes with one another: FZD4, WNT10A [PMID 14734786].
- Found in complexes with one another: FZD4, WNT10B [PMID 14734786].
- Found in complexes with one another: FZD4, WNT11 [PMID 14734786].
- Found in complexes with one another: FZD4, WNT2 [PMID 14734786].
- Found in complexes with one another: FZD4, WNT2B [PMID 14734786].
- Found in complexes with one another: FZD4, WNT3 [PMID 14734786].
- Found in complexes with one another: FZD4, WNT3A [PMID 14734786].
- Found in complexes with one another: FZD4, WNT4 [PMID 14734786].
- Found in complexes with one another: FZD4, WNT5A [PMID 14734786].
- Found in complexes with one another: FZD4, WNT5B [PMID 14734786].
- Found in complexes with one another: FZD4, WNT6 [PMID 14734786].
- Found in complexes with one another: FZD4, WNT7A [PMID 14734786].
- Found in complexes with one another: FZD4, WNT7B [PMID 14734786].
- Found in complexes with one another: FZD4, WNT8A [PMID 14734786].
- Found in complexes with one another: FZD4, WNT8B [PMID 14734786].
- Found in complexes with one another: FZD4, WNT9A [PMID 14734786].
- Found in complexes with one another: FZD4, WNT9B [PMID 14734786].
- Found in complexes with one another: FZD5, WNT1 [PMID 14734786].
- Found in complexes with one another: FZD5, WNT10A [PMID 14734786].
- Found in complexes with one another: FZD5, WNT10B [PMID 14734786].
- Found in complexes with one another: FZD5, WNT11 [PMID 14734786].
- Found in complexes with one another: FZD5, WNT16 [PMID 14734786].
- Found in complexes with one another: FZD5, WNT2B [PMID 14734786].
- Found in complexes with one another: FZD5, WNT3 [PMID 14734786].
- Found in complexes with one another: FZD5, WNT3A [PMID 14734786].
- Found in complexes with one another: FZD5, WNT4 [PMID 14734786].
- Found in complexes with one another: FZD5, WNT5A [PMID 14734786].
- Found in complexes with one another: FZD5, WNT5B [PMID 14734786].
- Found in complexes with one another: FZD5, WNT6 [PMID 14734786].
- Found in complexes with one another: FZD5, WNT7A [PMID 14734786].
- Found in complexes with one another: FZD5, WNT7B [PMID 14734786].
- Found in complexes with one another: FZD5, WNT8A [PMID 14734786].
- Found in complexes with one another: FZD5, WNT8B [PMID 14734786].
- Found in complexes with one another: FZD5, WNT9A [PMID 14734786].
- Found in complexes with one another: FZD5, WNT9B [PMID 14734786].
- Found in complexes with one another: FZD6, WNT1 [PMID 14734786].
- Found in complexes with one another: FZD6, WNT10A [PMID 14734786].
- Found in complexes with one another: FZD6, WNT10B [PMID 14734786].
- Found in complexes with one another: FZD6, WNT11 [PMID 14734786].
- Found in complexes with one another: FZD6, WNT16 [PMID 14734786].
- Found in complexes with one another: FZD6, WNT2 [PMID 14734786].
- Found in complexes with one another: FZD6, WNT3 [PMID 14734786].
- Found in complexes with one another: FZD6, WNT3A [PMID 14734786].
- Found in complexes with one another: FZD6, WNT4 [PMID 14734786].
- Found in complexes with one another: FZD6, WNT5A [PMID 14734786].
- Found in complexes with one another: FZD6, WNT5B [PMID 14734786].
- Found in complexes with one another: FZD6, WNT6 [PMID 14734786].
- Found in complexes with one another: FZD6, WNT7A [PMID 14734786].
- Found in complexes with one another: FZD6, WNT7B [PMID 14734786].
- Found in complexes with one another: FZD6, WNT8A [PMID 14734786].
- Found in complexes with one another: FZD6, WNT8B [PMID 14734786].
- Found in complexes with one another: FZD6, WNT9A [PMID 14734786].
- Found in complexes with one another: FZD6, WNT9B [PMID 14734786].
- Found in complexes with one another: FZD7, WNT1 [PMID 14734786].
- Found in complexes with one another: FZD7, WNT10A [PMID 14734786].
- Found in complexes with one another: FZD7, WNT10B [PMID 14734786].
- Found in complexes with one another: FZD7, WNT11 [PMID 14734786].
- Found in complexes with one another: FZD7, WNT16 [PMID 14734786].
- Found in complexes with one another: FZD7, WNT2 [PMID 14734786].
- Found in complexes with one another: FZD7, WNT2B [PMID 14734786].
- Found in complexes with one another: FZD7, WNT3A [PMID 14734786].
- Found in complexes with one another: FZD7, WNT4 [PMID 14734786].
- Found in complexes with one another: FZD7, WNT5A [PMID 14734786].
- Found in complexes with one another: FZD7, WNT5B [PMID 14734786].
- Found in complexes with one another: FZD7, WNT6 [PMID 14734786].
- Found in complexes with one another: FZD7, WNT7A [PMID 14734786].
- Found in complexes with one another: FZD7, WNT7B [PMID 14734786].
- Found in complexes with one another: FZD7, WNT8A [PMID 14734786].
- Found in complexes with one another: FZD7, WNT8B [PMID 14734786].
- Found in complexes with one another: FZD7, WNT9A [PMID 14734786].
- Found in complexes with one another: FZD7, WNT9B [PMID 14734786].
- Found in complexes with one another: FZD8, WNT1 [PMID 14734786].
- Found in complexes with one another: FZD8, WNT10A [PMID 14734786].
- Found in complexes with one another: FZD8, WNT10B [PMID 14734786].
- Found in complexes with one another: FZD8, WNT11 [PMID 14734786].
- Found in complexes with one another: FZD8, WNT16 [PMID 14734786].
- Found in complexes with one another: FZD8, WNT2 [PMID 14734786].
- Found in complexes with one another: FZD8, WNT2B [PMID 14734786].
- Found in complexes with one another: FZD8, WNT3 [PMID 14734786].
- Found in complexes with one another: FZD8, WNT4 [PMID 14734786].
- Found in complexes with one another: FZD8, WNT5A [PMID 14734786].
- Found in complexes with one another: FZD8, WNT5B [PMID 14734786].
- Found in complexes with one another: FZD8, WNT6 [PMID 14734786].
- Found in complexes with one another: FZD8, WNT7A [PMID 14734786].
- Found in complexes with one another: FZD8, WNT7B [PMID 14734786].
- Found in complexes with one another: FZD8, WNT8A [PMID 14734786].
- Found in complexes with one another: FZD8, WNT8B [PMID 14734786].
- Found in complexes with one another: FZD8, WNT9A [PMID 14734786].
- Found in complexes with one another: FZD8, WNT9B [PMID 14734786].
- Found in complexes with one another: FZD9, WNT1 [PMID 14734786].
- Found in complexes with one another: FZD9, WNT10A [PMID 14734786].
- Found in complexes with one another: FZD9, WNT10B [PMID 14734786].
- Found in complexes with one another: FZD9, WNT11 [PMID 14734786].
- Found in complexes with one another: FZD9, WNT16 [PMID 14734786].
- Found in complexes with one another: FZD9, WNT2 [PMID 14734786].
- Found in complexes with one another: FZD9, WNT2B [PMID 14734786].
- Found in complexes with one another: FZD9, WNT3 [PMID 14734786].
- Found in complexes with one another: FZD9, WNT3A [PMID 14734786].
- Found in complexes with one another: FZD9, WNT5A [PMID 14734786].
- Found in complexes with one another: FZD9, WNT5B [PMID 14734786].
- Found in complexes with one another: FZD9, WNT6 [PMID 14734786].
- Found in complexes with one another: FZD9, WNT7A [PMID 14734786].
- Found in complexes with one another: FZD9, WNT7B [PMID 14734786].
- Found in complexes with one another: FZD9, WNT8A [PMID 14734786].
- Found in complexes with one another: FZD9, WNT8B [PMID 14734786].
- Found in complexes with one another: FZD9, WNT9A [PMID 14734786].
- Found in complexes with one another: FZD9, WNT9B [PMID 14734786].
- Found in complexes with one another: BCL9, CTNNB1, LEF1, PYGO1 [PMID 11212302, 11751639, 14681455, 17113388, 19136966, 21075118 and 2 more].
- Found in complexes with one another: BCL9, CTNNB1, PYGO2, TCF7.
- Found in complexes with one another: CTNNB1, SMAD4, TCF7L1.
- Found in complexes with one another: CTNNB1, SMARCA4, TCF7L2 [PMID 17072303, 22699938].
- Found in complexes with one another: CREBBP, CTNNB1 [PMID 15782138].
- Found in complexes with one another: CTNNB1, EP300 [PMID 15782138, 26841870].
- Found in complexes with one another: LEF1, PYGO2.
- Found in complexes with one another: LEF1, SMAD4.
- Found in complexes with one another: LEF1, SMARCA4.
- Found in complexes with one another: LEF1, TLE1.
- Found in complexes with one another: LEF1, TLE2.
- Found in complexes with one another: LEF1, TLE3.
- Found in complexes with one another: LEF1, TLE4.
- Found in complexes with one another: PYGO1, TCF7.
- Found in complexes with one another: SMAD4, TCF7.
- Found in complexes with one another: SMARCA4, TCF7.
- Found in complexes with one another: TCF7, TLE1.
- Found in complexes with one another: TCF7, TLE2.
- Found in complexes with one another: TCF7, TLE3.
- Found in complexes with one another: TCF7, TLE4.
- Found in complexes with one another: BCL9, PYGO1, TCF7L1.
- Found in complexes with one another: PYGO2, TCF7L1.
- Found in complexes with one another: SMARCA4, TCF7L1.
- Found in complexes with one another: TCF7L1, TLE1.
- Found in complexes with one another: TCF7L1, TLE2.
- Found in complexes with one another: TCF7L1, TLE3.
- Found in complexes with one another: TCF7L1, TLE4.
- Found in complexes with one another: BCL9, PYGO1, TCF7L2.
- Found in complexes with one another: PYGO2, TCF7L2.
- Found in complexes with one another: SMAD4, TCF7L2.
- Found in complexes with one another: TCF7L2, TLE1.
- Found in complexes with one another: TCF7L2, TLE2.
- Found in complexes with one another: TCF7L2, TLE3.
- Found in complexes with one another: TCF7L2, TLE4.

Genes (47): BCL9, CREBBP, CTNNB1, EP300, FZD1, FZD10, FZD2, FZD3, FZD4, FZD5, FZD6, FZD7, FZD8, FZD9, LEF1, LRP5, LRP6, PYGO1, PYGO2, SMAD4, SMARCA4, TCF7, TCF7L1, TCF7L2, TLE1, TLE2, TLE3, TLE4, WNT1, WNT10A, WNT10B, WNT11, WNT16, WNT2, WNT2B, WNT3, WNT3A, WNT4, WNT5A, WNT5B, WNT6, WNT7A, WNT7B, WNT8A, WNT8B, WNT9A, WNT9B